Organism: Proteus mirabilis HI4320
Source: RegPrecise 3
Regulator type: RNA regulatory element
Size: 10 genes in 3 operons
Method: comparative genomics reconstruction; positions are relative to the first gene's start codon

Regulated operons:
- thiC-thiE-thiF-thiS-thiG-thiH. Element: CATTCTTGTCGGAGT... at -253 (score 71.1). Genes: thiC (PMI2777): Phosphomethylpyrimidine synthase ThiC; thiE (PMI2778): Thiamin-phosphate pyrophosphorylase (EC 2.5.1.3); thiF (PMI2779): Sulfur carrier protein adenylyltransferase ThiF; thiS (PMI2780): Sulfur carrier protein ThiS; thiG (PMI2781): Thiazole synthase; thiH (PMI2782): 2-iminoacetate synthase (EC 1.3.99.n2).
- thiD. Element: AAGCTTTGGCTCGGG... at -140 (score 70). Genes: thiD (PMI1593): Phosphomethylpyrimidine kinase (EC 2.7.4.7).
- thiB-thiP-thiQ. Element: ATGTCTCAACGGGGT... at -156 (score 68.3). Genes: thiB (PMI2322): Thiamin ABC transporter, substrate-binding component; thiP (PMI2323): Thiamin ABC transporter, transmembrane component; thiQ (PMI2324): Thiamin ABC transporter, ATPase component / Thiamine transport ATP-binding protein thiQ.

Regulon: TPP regulon
Biological process: Thiamine biosynthesis
Effector: Thiamine pyrophosphate
Regulator family: RF00059
Regulog: TPP - Enterobacteriales
